MNXR199549: reaction in the MetaNetX namespace

Reaction: (S)-2-amino-6-oxohexanoate + (1-deoxy-D-fructos-1-yl)amine = (2S,6E)-2-amino-6-{[(3S,4R,5R)-3,4,5,6-tetrahydroxy-2-oxohexyl]imino}hexanoate + H(+) + H2O
Mass and charge balanced.
Compounds:
- (S)-2-amino-6-oxohexanoate (MNXM1364547; chebi:58321), C6H11NO3, charge 0, SMILES [NH3+][C@@H](CCCC=O)C(=O)[O-]
- (1-deoxy-D-fructos-1-yl)amine (MNXM1409476; chebi:228165), C6H14NO5, charge 1, SMILES [NH3+]CC(=O)[C@@H](O)[C@H](O)[C@H](O)CO
- (2S,6E)-2-amino-6-{[(3S,4R,5R)-3,4,5,6-tetrahydroxy-2-oxohexyl]imino}hexanoate (MNXM1559595; metacycM:CPD-25254), C12H22N2O7, charge 0, SMILES [NH3+][C@@H](CCC/C=N/CC(=O)[C@@H](O)[C@H](O)[C@H](O)CO)C(=O)[O-]
- H(+) (MNXM1; mnx:PROTON), H, charge 1, SMILES [H+]
- H2O (WATER; mnx:WATER), H2O, charge 0, SMILES [H]O[H]

The same reaction in each source database:
- MetaCyc RXN-22799: (2S,6E)-2-amino-6-{[(3S,4R,5R)-3,4,5,6-tetrahydroxy-2-oxohexyl]imino}hexanoate + H2O + H+ => (1-deoxy-D-fructos-1-yl)amine + (S)-2-amino-6-oxohexanoate
